D-glucarate degradation in Leptothrix cholodnii (strain ATCC 51168 / LMG 8142 / SP-6) (Leptothrix discophora (strain SP-6))

Class: Carbohydrate acid metabolism

Sub-pathway: 2,5-dioxopentanoate from D-glucarate
Step 2 of 2: Probable 5-dehydro-4-deoxyglucarate dehydratase, gene Lcho_1117, UniProt B1Y3Z2, EC 4.2.1.41
  5-dehydro-4-deoxy-D-glucarate + H(+) = 2,5-dioxopentanoate + CO2 + H2O [RHEA:24608]
  Evidence for the pathway: by sequence model
